Complement and coagulation cascades
Homo sapiens pathway, WikiPathways WP558
Classified as: complement system pathway

Blood coagulation is a series of coordinated and calcium-dependent proenzyme-to-serine protease conversions likely to be localized on the surfaces of activated cells in vivo. It culminates in the formation of thrombin, the enzyme responsible for the conversion of soluble fibrinogen to the insoluble fibrin clot.
The kallikrein-kinin system is an endogenous metabolic cascade, triggering of which results in the release of vasoactive kinins (bradykinin-related peptides). Kinin peptides are implicated in many physiological and pathological processes including the regulation of blood pressure and sodium homeostasis, inflammatory processes, and the cardioprotective effects of preconditioning.
Complement is a system of plasma proteins that is activated by the presence of pathogens. There are three pathways of complement activation: the classical pathway, the lectin pathway, and the alternative pathway. All of these pathways generate a crucial enzymatic activity that, intern, generates the effector molecules of complement. The three main consequences of complement activation are the opsonization of pathogens, the recruitment of inflammatory and immunocompetent cells, and the direct killing of pathogens.
Source: KEGG 

Proteins on this pathway have targeted assays available via the CPTAC Assay Portal

How the pathway is wired:
- TFPI -| (F7, F3)
- TFPI is linked to (F10, F5)
- (F7, F3) -> (F10, F5)
- (F10, F5) -> F2
- F2 -> F2R + (F7, F3)
- F2 -> FGB
- F2R -> Platelet, monocyte, lymphocyte, endothelial cells, smooth muscle cells activation, etc (dashed line)
- FGB -> Fibrin monomer
- Fibrin monomer -> Clot (dashed line)
- Clot -> fibrin degradation products (promoted by PLG; dashed line)
- Vascular injury -> (F7, F3) (dashed line)
- SERPIND1 -| F2
- CPB2 -| Fibrin monomer
- F13B -> Fibrin monomer
- (SERPINA5, SERPINA1, A2M, SERPINC1) -| (F10, F5)
- (SERPINA5, SERPINA1, A2M, SERPINC1) -| Thrombin
- (SERPINA5, SERPINA1, A2M, SERPINC1) -| 109821
- (SERPINA5, SERPINA1, A2M, SERPINC1) -| (F8, F9, VWF)
- (SERPINA5, SERPINA1, A2M, SERPINC1) -| (PROC, PROS1)
- Thrombin -> THBD + 109821 + F13B
- THBD -> (PROC, PROS1)
- (PROC, PROS1) -> (F10, F5) + (F8, F9, VWF)
- (PROC, PROS1) -> SERPINE1
- SERPINE1 -| PLAT
- 109821 -> (F8, F9, VWF)
- (F8, F9, VWF) -> (F10, F5)
- PLAT:PLAU complex -> PLAUR
- PLAT:PLAU complex -> PLG
- PLAUR -> Cell adhesion, migration, proliferation, etc (dashed line)
- PLG -> C3 Convertase (dashed line)
- C3 Convertase -> (C3, H2-BF (CFB))
- C3 Convertase -> Hc (CLTC)
- C3 Convertase -> C5R1 (C5AR1):C3AR1 complex
- (C3, H2-BF (CFB)) -> C3 Convertase (stimulated by ADN (CFD))
- Hc (CLTC) -> Cell lysis (promoted by (C7, C6, C8G, C9); dashed line)
- Collagen, basement membrane, activated platelets, etc. -> F12 (dashed line)
- F12 -> 109821
- F12 -> PLG + KLKB1
- F12 -> (C3, H2-BF (CFB)) (dashed line)
- KLKB1 -> PLG
- KLKB1 -> KNG1
- KNG1 -> F12 (with KLKB1)
- KNG1 -> Bradykinin
- Bradykinin -> BDKRB1
- BDKRB1 -> Cell adhesion, migration, proliferation, etc (dashed line)
- SERPINF2 -| PLG
- (CRRY, MCP (CD46), Daf2 (CD55), Daf1 (CD55)) -| C3 Convertase
- CFH -| (C3, H2-BF (CFB))
- CFI -| C3 Convertase
- CLU -| (C7, C6, C8G, C9)
- CD59A -| (C7, C6, C8G, C9)
- Zymosan, insulin, etc. -> (C3, H2-BF (CFB)) (dashed line)
- MBL1 (LMAN1) is linked to (MASP2, MASP1)
- (MASP2, MASP1) -> (C2, C4 (C4B))
- (C2, C4 (C4B)) -> C3 Convertase
- (C2, C4 (C4B)) -> CR2:CR1 complex (with Hc (CLTC), C3 Convertase)
- Antibody/antigen complex is linked to C1QB
- SERPING1 -| C1S:C1QG (C1QC):C1R:C1QB:C1QA complex
- C1S:C1QG (C1QC):C1R:C1QB:C1QA complex -> (C2, C4 (C4B))

Members (60): C2, PLAT, CFD, F8, SERPINA5, F9, F2R, CLU, SERPINA1, TFPI, CFH, FGB, KLKB1, MASP2, C5AR1, A2M, CD46, F13B, F10, F7, CR2, F3, SERPING1, C1S, C1QC, BDKRB1, C7, F5, VWF, PLAU, SERPINF2, C3AR1, THBD, CLTC, CFI, F2, CD55, C1R, PROC, PROS1, PLAUR, C1QB, SERPINE1, C6, C1QA, C8G, F12, LMAN1, C9, SERPINC1, 109821, PLG, SERPIND1, C3, CFB, MASP1, CPB2, C4B, KNG1, CR1

Compounds: Fibrin monomer, Bradykinin

Diagram labels: Coagulation cascade; Extrinsic pathway; Cross-linked fibrin polymer; Degradation; Kinin kallikrein system; Fibrinolytic system; Complement cascade; Alternative pathway; C3b/Bb; Lectin pathway; C4b/2a; membrane attack complex; C3b; Classical pathway; C4a; C3a; C5a; Mediators; C3b/4b, C3b, C3d
Notes on components:
- CRRY: Only exists in mouse+rat in UniProt?
- CD59A: Only exists in mouse+zebrafish in UniProt?
- C7: MGI:88235 LL:109828
- Daf2 (CD55): Alternative name for Complement decay-accelerating factor, Gene CD55
References:
- https://www.genome.jp/dbget-bin/www_bget?pathway+map04610. KEGG Pathway map04610